Development and Use of Akt Inhibitors in Prostate Cancer
Overview of the Development and Use of Akt Inhibitors in Prostate Cancer. Anis Gasmi, et al. J Clin Med. 2022 Jan;11(1):160. PMC8745410, F1

Overview of the PI3K-Akt-mTOR pathway.

Automatic matches of the figure's words to Homo sapiens gene names (unchecked): TSC2, TSC1, MTOR, PTEN, PDK1
